MetaCyc pathway: superpathway of adenosylcobalamin salvage from cobinamide II

9 reactions in ModelSEED biochemistry, ordered through shared intermediates.

1. rxn02897 | Nicotinate-nucleotide:dimethylbenzimidazole phospho-D-ribosyltransferase | Nicotinate ribonucleotide + Dimethylbenzimidazole <=> H+ + Niacin + alpha-Ribazole 5'-phosphate | EC 2.4.2.21
2. rxn19319 | CobS | alpha-Ribazole 5'-phosphate + Adenosylcobinamide-GDP <=> 2 H+ + GMP + adenosylcobalamin 5'-phosphate | EC 2.7.8.26
3. rxn25133 | adenosylcobalamin/alpha-ribazole phosphatase | H2O + adenosylcobalamin 5'-phosphate <=> Phosphate + Calomide | EC 3.1.3.73
4. rxn03537 | R05222 | GTP + H+ + Adenosyl cobinamide phosphate <=> PPi + Adenosylcobinamide-GDP | EC 2.7.7.62
5. rxn04384 | adenosylcobyric acid:(R)-1-aminopropan-2-yl phosphate ligase | ATP + (R)-1-Aminopropan-2-yl phosphate + Adenosylcobyric acid <=> ADP + Phosphate + H+ + Adenosyl cobinamide phosphate | EC 6.3.1.10
6. rxn20710 | CbiZ | H2O + Adenosyl cobinamide <=> Adenosylcobyric acid + 1-Aminopropan-2-ol | EC 3.5.1.90
7. rxn41511 | unnamed reaction | Reduced-Flavoproteins + 2 [corrinoid adenosyltranferase]-cob(II)inamide <=> 3 H+ + Oxidized-Flavoproteins + 2 [corrinoid adenosyltranferase]-cob(I)inamide
8. rxn46140 | unnamed reaction | 2 ATP + 2 H+ + 2 [corrinoid adenosyltranferase]-cob(I)inamide <=> 2 Triphosphate + 2 Adenosyl cobinamide + 2 RH
9. rxn47961 | unnamed reaction | RH + Cbi(II) <=> [corrinoid adenosyltranferase]-cob(II)inamide

Classes: Adenosylcobalamin Salvage from Cobinamide; Cobinamide Salvage; Cobamide Biosynthesis; Vitamin Biosynthesis; Cofactor, Prosthetic Group, Electron Carrier, and Vitamin Biosynthesis

Contains: adenosylcobalamin biosynthesis from adenosylcobinamide-GDP I; adenosylcobinamideGDP salvage from cobinamide II